Text mining of the figure suggests these Homo sapiens genes: ETV3, MTRR, PAQR7, HP, CBS, CTH, SLC2A1, AKT1, AKT2, AKT3, PIK3CA, PIK3CB, PIK3CD, PIK3CG, PIK3R3, PIK3R4, PIK3R5, PIK3R6, PIK3R1, PIK3R2

Caption: Met plays a pivotal role in the survival and functional repertoire of Hp. Hp infection destroys the mucus layer of the stomach, leading to chronic inflammation within the stomach. During this period, Hp is damaged by both the acidic environment within the stomach and oxidizing factors secreted by inflammatory cells. Hp is able to resist the acidic environment through urease. And it utilizes Met to counteract the antioxidant factors. The S (Met-S) of the Met residue of urease and catalase reacts with oxidizing factors to convert high oxidizing factors to gastric low oxidizing factors, converts itself to Met-SO, and then converts back to Met-S when catalyzed by methionine sulfoxide reductase. Hcy is converted to H2S via three pathways: cystathionine β-synthase (CBS), cystathionine γ-lyase (CSE), and 3-mercaptopyruvate sulfotransferase (3MST). H2S is a reducing agent that scavenges oxidizing molecules, including ROS and hydrogen peroxide (H2O2). Additionally, H2S enhances wound healing by facilitating angiogenesis through the phosphatidylinositol 3-kinase (PI3K)/Akt signaling pathway. Furthermore, H2S restricts neutrophil migration, inflammation, and oxidative burst
Paper: The Role of Methionine Restriction in Gastric Cancer: A Summary of Mechanisms and a Discussion on Tumor Heterogeneity. Yonghui Zou, et al. Biomolecules. 2024 Feb;14(2). PMC10887009, F2
Pathway figure: Met plays a pivotal role in the survival and functional repertoire of Hp
